EC 2.3.1.87, aralkylamine N-acetyltransferase (SABIO-RK enzyme)
Other names: acetyl-CoA:2-arylethylamine N-acetyltransferase; serotonin acetyltransferase; serotonin acetylase; arylalkylamine N-acetyltransferase; serotonin N-acetyltransferase; AANAT; melatonin rhythm enzyme
Class: Transferases > Acyltransferases > Acyltransferases

Reactions measured:
- Acetyl-CoA + Serotonin <-> Coenzyme A + N-Acetylserotonin
- Acetyl-CoA + Arylalkylamine <-> Coenzyme A + N-Acetylarylalkylamine
- Acetyl-CoA + Tryptamine <-> Coenzyme A + N-Acetyltryptamine
- Acetyl-CoA + Tyramine <-> Coenzyme A + N-Acetyltyramine
- Acetyl-CoA + 2-Phenylethylamine <-> Coenzyme A + N-Acetylphenylethylamine
- Coenzyme A + N-Bromoacetyltryptamine <-> Hydrobromic acid + CoA-S-acetyl tryptamine
- Acetyl-CoA + 5-Methoxytryptamine <-> Coenzyme A + Melatonin
- Acetyl-CoA + alpha-Methyltryptamine <-> Coenzyme A + N-Acetyl-alpha-methyltryptamine
- Acetyl-CoA + 6-Fluorotryptamine <-> Coenzyme A + N-Acetyl-6-Fluorotryptamine